Caption: A) Proposed biosynthetic pathway for FkbH-dependent (2R)-methoxymalonyl-ACP formation; B) Proposed biosynthetic pathway for (2R)-methoxymalonyl-ACP formation during soraphen A biosynthesis; C) Biosynthetic pathway for (2R)-hydroxymalonyl-ACP formation during zwittermicin A biosynthesis; D) Biosynthetic pathway for (2S)-aminomalonyl-ACP formation during zwittermicin A biosynthesis. SAHC = S-adenosylhomocysteine.
Paper: Biosynthesis of Polyketide Synthase Extender Units. Yolande A. Chan, et al. Nat Prod Rep. ;26(1):90-114. PMC2766543, F16
Pathway figure: Biosynthesis of Polyketide Synthase Extender Units.
